MNXR123637: 4-hydroxysphinganine N-acyltransferase

Reaction: CoA + a very-long-chain phytoceramide = a very-long-chain fatty acyl-CoA + a phytosphingosine
Not balanced or not checked.
Compounds:
- CoA (MNXM727276; chebi:57287), C21H32N7O16P3S, charge -4, SMILES CC(C)(COP(=O)([O-])OP(=O)([O-])OC[C@H]1O[C@@H](N2C=NC3=C2N=CN=C3N)[C@H](O)[C@@H]1OP(=O)([O-])[O-])[C@@H](O)C(=O)NCCC(=O)NCCS
- a very-long-chain phytoceramide (MNXM744074; metacycM:Very-Long-Chain-Phytoceramides), C41H81NO4*2, charge 0, SMILES [*]CCCCCCCCCCCCCCCCCCCCCCC(=O)N[C@@H](CO)[C@H](O)[C@H](O)CCCCCCCCCCCCCC[*]
- a very-long-chain fatty acyl-CoA (MNXM728070; metacycM:VERY-LONG-CHAIN-FATTY-ACYL-COA), C44H75N7O17P3S*, charge -4, SMILES [*]CCCCCCCCCCCCCCCCCCCCCCC(=O)SCCNC(=O)CCNC(=O)[C@H](O)C(C)(C)COP(=O)([O-])OP(=O)([O-])OC[C@H]1O[C@@H](N2C=NC3=C2N=CN=C3N)[C@H](O)[C@@H]1OP(=O)([O-])[O-]
- a phytosphingosine (MNXM743997; metacycM:Phytosphingosines), C18H39NO3*, charge 1, SMILES [*]CCCCCCCCCCCCCC[C@@H](O)[C@@H](O)[C@@H]([NH3+])CO
EC numbers: 2.3.1.297 (very-long-chain ceramide synthase)

The same reaction in each source database:
- MetaCyc RXN3O-328 (4-hydroxysphinganine N-acyltransferase): a very-long-chain fatty acyl-CoA + a phytosphingosine => a very-long-chain phytoceramide + coenzyme A + H+
